# Butyl formate
KEGG compound C21713

Properties:
Formula: C5H10O2
Exact mass: 102.0681
Mol weight: 102.13

Reactions:
Butachlor + 2 Reduced ferredoxin + Oxygen <=> 2-Chloro-N-(2,6-diethylphenyl)acetamide + Butyl formate + 2 Oxidized ferredoxin + H2O (R11812, EC 1.14.15.23)

Cross-references:
CAS: 592-84-7
PubChem: 350078290
